1,6-Dihydroxypyrene (cpd19529) in ModelSEED biochemistry

formula C16H10O2, charge 0, mass 234.0; SMILES Oc1ccc2ccc3c(O)ccc4ccc1c2c43; InChIKey RQJSAJJBBSJUFF-UHFFFAOYSA-N

Synonyms: 1,6-Pyrenediol

KEGG C18263

Formed in:
- 1-Hydroxypyrene-6,7-oxide <=> 1,6-Dihydroxypyrene (rxn16034)
- 2 H+ + Pyrene-1,6-dione => 1,6-Dihydroxypyrene (rxn16035)